Pla2g2a: innate immunity interactions
Curated in InnateDB. Organism: Mus musculus.

- Complex of 3 interactors (physical association). anti bait coimmunoprecipitation, pancreatic islet, PMID 20732873